MNXR152740: Acetyl-CoA carboxylase (biotin-dependent)

Reaction: acetyl-CoA + Carboxybiotin-carboxyl-carrier protein = malonyl-CoA + Holo-[carboxylase]
Not balanced or not checked.
Compounds:
- acetyl-CoA (MNXM1104266; chebi:57288), C23H34N7O17P3S, charge -4, SMILES CC(=O)SCCNC(=O)CCNC(=O)[C@H](O)C(C)(C)COP(=O)([O-])OP(=O)([O-])OC[C@H]1O[C@@H](N2C=NC3=C2N=CN=C3N)[C@H](O)[C@@H]1OP(=O)([O-])[O-]
- Carboxybiotin-carboxyl-carrier protein (MNXM738261; biggM:cbtnCCP)
- malonyl-CoA (MNXM1106093; chebi:57384), C24H33N7O19P3S, charge -5, SMILES CC(C)(COP(=O)([O-])OP(=O)([O-])OC[C@H]1O[C@@H](N2C=NC3=C2N=CN=C3N)[C@H](O)[C@@H]1OP(=O)([O-])[O-])[C@@H](O)C(=O)NCCC(=O)NCCSC(=O)CC(=O)[O-]
- Holo-[carboxylase] (MNXM96075; keggC:C06250), C17H27N5O4S*2, charge 0, SMILES [*]NC(=O)[C@H](CCCCNC(=O)CCCC[C@@H]1SCC2NC(=O)NC21)NC([*])=O
EC numbers: 6.4.1.2 (acetyl-CoA carboxylase)

The same reaction in each source database:
- BiGG ACCOAC_1 (Acetyl-CoA carboxylase (biotin-dependent)): Holo-[carboxylase] + Malonyl CoA C24H33N7O19P3S = Acetyl-CoA + Carboxybiotin-carboxyl-carrier protein + H+
